A KEGG ortholog group

[Reactions catalysed]
- Retinyl ester + H2O <=> 11-cis-Retinol + Fatty acid (R08388)

[Pathways]
- Retinol metabolism (map00830)
- Metabolic pathways (map01100)

[Diseases]
- Retinitis pigmentosa (H00527)
- Leber congenital amaurosis (H00837)

[Functional classification]
- Enzymes > 3. Hydrolases > 3.1  Acting on ester bonds > 3.1.1  Carboxylic-ester hydrolases > 3.1.1.64  retinoid isomerohydrolase
- Enzymes > 5. Isomerases > 5.3  Intramolecular oxidoreductases > 5.3.3  Transposing C=C bonds > 5.3.3.22  lutein isomerase

The ortholog described above: retinoid isomerohydrolase / lutein isomerase
KEGG ortholog K11158
Symbol: RPE65
EC: 3.1.1.64, 5.3.3.22

[Genes in model organisms]
- Homo sapiens (human): RPE65
- Mus musculus (house mouse): Rpe65
- Rattus norvegicus (rat): Rpe65
- Danio rerio (zebrafish): rpe65c, rpe65a

[Cross-references]
- GO: 0052885

[References]
- Hamel CP et al. Molecular cloning and expression of RPE65, a novel retinal pigment epithelium-specific microsomal protein that is post-transcriptionally regulated in vitro. J Biol Chem 268:15751-7 (1993) PMID:8340400
- Yuan Q et al. Rpe65 isomerase associates with membranes through an electrostatic interaction with acidic phospholipid headgroups. J Biol Chem 285:988-99 (2010) doi:10.1074/jbc.M109.025643
- Shyam R et al. RPE65 has an additional function as the lutein to meso-zeaxanthin isomerase in the vertebrate eye. Proc Natl Acad Sci U S A 114:10882-10887 (2017) doi:10.1073/pnas.1706332114
